Organism: Staphylococcus aureus (strain MRSA252)

Sub-pathway: glutaryl-CoA from L-lysine
Step 6 of 6: Dihydrolipoyllysine-residue succinyltransferase component of 2-oxoglutarate dehydrogenase complex, gene odhB (SAR1424), UniProt Q6GGZ6, EC 2.3.1.61
  N(6)-[(R)-dihydrolipoyl]-L-lysyl-[protein] + succinyl-CoA = N(6)-[(R)-S(8)-succinyldihydrolipoyl]-L-lysyl-[protein] + CoA [RHEA:15213]
  Cofactors: (R)-lipoate

Pathway: L-lysine degradation via saccharopine pathway (amino-acid degradation) in Staphylococcus aureus (strain MRSA252).
